Reaction: NADH (MNXM10) + NH4(+) (MNXM729302) + a 2-oxo acid = alpha-Amino acid (MNXM735846) + NAD(+) (MNXM8) + H2O (WATER)
Not balanced or not checked.
Compounds:
- NADH (MNXM10; chebi:57945), C21H27N7O14P2, charge -2, SMILES NC(=O)C1=CN([C@@H]2O[C@H](COP(=O)([O-])OP(=O)([O-])OC[C@H]3O[C@@H](N4C=NC5=C4N=CN=C5N)[C@H](O)[C@@H]3O)[C@@H](O)[C@H]2O)C=CC1
- NH4(+) (MNXM729302; chebi:28938), H4N, charge 1, SMILES [H][N+]([H])([H])[H]
- a 2-oxo acid (named as in the source reaction)
- alpha-Amino acid (MNXM735846; keggC:C05167), C2H4NO2*, charge 0, SMILES [*]C(N)C(=O)O
- NAD(+) (MNXM8; chebi:57540), C21H26N7O14P2, charge -1, SMILES NC(=O)C1=CC=C[N+]([C@@H]2O[C@H](COP(=O)([O-])OP(=O)([O-])OC[C@H]3O[C@@H](N4C=NC5=C4N=CN=C5N)[C@H](O)[C@@H]3O)[C@@H](O)[C@H]2O)=C1
- H2O (WATER; mnx:WATER), H2O, charge 0, SMILES [H]O[H]

The same reaction in each source database:
- KEGG: alpha-Amino acid + H2O + NAD+ <=> 2-Oxo acid + Ammonia + NADH + H+

Names: alpha-amino acid:NAD+ oxidoreductase (deaminating); alanine dehydrogenase; glutamate dehydrogenase; glutamate dehydrogenase [NAD(P)(+)]; glutamate dehydrogenase (NADP(+))
EC numbers: 1.4.1.1 (alanine dehydrogenase); 1.4.1.2 (glutamate dehydrogenase); 1.4.1.3 (glutamate dehydrogenase [NAD(P)(+)]); 1.4.1.4 (glutamate dehydrogenase (NADP(+)))
Source identifiers: KEGG R00145
MetaNetX MNXR146860
